Relations of Homo sapiens ENPP3 in Comparative Toxicogenomics Database, through Pathway Commons
Pathway Commons computed the links between genes from records about chemicals. Many just mean that two genes share a chemical or a treatment in the cited papers.

ENPP3 is affected by CGP 52608 [PMID 28238834]; Dasatinib [PMID 18180381]; N(alpha)-methyl-L-tryptophan [PMID 31054353]; N-Nitrosopyrrolidine [PMID 32234424]; N-formyl-L-methionyl-L-leucyl-L-phenylalanine [PMID 19887118]; O-methyleugenol [PMID 32234424]; S-(1,2-dichlorovinyl)-L-cysteine [PMID 35811015]; aflatoxin B1 [PMID 19770486, 20106945, 21632981, 27153756, 30157460]; aristolochic acid A [PMID 33212167]; azathioprine [PMID 22623647]; benzo[a]pyrene [PMID 19770486, 21632981, 27901495, 32234424]; bisphenol A [PMID 25181051, 30903817]; copper(II) sulfate [PMID 19549813]; cyclosporin A [PMID 19770486, 20106945, 21632981, 21865292, 25562108]; paracetamol [PMID 22230336, 33387578]; perfluorooctanoic acid [PMID 26879310]; quercetin [PMID 19887118, 21632981]; urethane [PMID 28818685].
ENPP3 is in a complex with RORA.